Organism: Escherichia coli K-12

Components:
- tri-mu-sulfido-mu3-sulfido-triiron (CHEBI:21137)
- nickel(2+) (CHEBI:49786)
- tetra-mu3-sulfido-tetrairon (CHEBI:49883), 6 copies
- hybA processed chain (Hydrogenase-2 operon protein HybA, UniProt P0AAJ8-PRO_0000042273)
- hybC processed chain (Hydrogenase-2 large chain, UniProt P0ACE0-PRO_0000013407)
- hybB (Probable Ni/Fe-hydrogenase 2 b-type cytochrome subunit, UniProt P37180)
- hybO processed chain (Hydrogenase-2 small chain, UniProt P69741-PRO_0000013430)

EC: 1.12.99.6
Rhea reactions: RHEA:12116
Evidence: biological system reconstruction evidence based on inference from background scientific knowledge used in manual assertion (ECO:0005547)

Complex: Hydrogenase-2 complex
Complex Portal accession: CPX-282
Also called: [NiFe] hydrogenase 2 complex; Hyd-2 complex; H2ase 2 complex

Catalyzes the reversible oxidation of hydrogen (H2) to protons and electrons. Strongly upregulated during microaerobic and anaerobic respiration when H2 is used as an electron donor to reduce menaquinone to its quinol, with subsequent electron transfer to fumarate.

Properties: The HybOC core catalytic dimer is probably anchored to the membrane solely via a hydrophobic alpha-helix located at the C-terminus of HybO. The enzyme lacks a typical cytochrome b membrane anchor subunit but instead has an additional electron transfer subunit (HybA) with four predicted iron-sulfur clusters.

Gene Ontology: proton binding (GO:1901691); anaerobic respiration (GO:0009061); hydrogenase (acceptor) activity (GO:0033748); quinone binding (GO:0048038); [Ni-Fe] hydrogenase complex (GO:0044569); anaerobic electron transport chain (GO:0019645); plasma membrane (GO:0005886)